Organism: Wolinella succinogenes (strain ATCC 29543 / DSM 1740 / CCUG 13145 / JCM 31913 / LMG 7466 / NCTC 11488 / FDC 602W) (Vibrio succinogenes)

Sub-pathway: isopentenyl diphosphate from 1-deoxy-D-xylulose 5-phosphate
Step 1 of 6: 1-deoxy-D-xylulose 5-phosphate reductoisomerase, gene dxr (WS0812), UniProt Q7M9M7, EC 1.1.1.267
  1-deoxy-D-xylulose 5-phosphate + NADPH + H(+) => 2-C-methyl-D-erythritol 4-phosphate + NADP(+) [RHEA:13717]
  Cofactors: Mg(2+), Mn(2+)
  Function: Catalyzes the NADPH-dependent rearrangement and reduction of 1-deoxy-D-xylulose-5-phosphate (DXP) to 2-C-methyl-D-erythritol 4-phosphate (MEP).
  Evidence for the pathway: by sequence model
Step 2 of 6: Bifunctional enzyme IspD/IspF, gene ispDF (WS1940), UniProt Q7MQW9, EC 2.7.7.60, 4.6.1.12
  2-C-methyl-D-erythritol 4-phosphate + CTP + H(+) = 4-CDP-2-C-methyl-D-erythritol + diphosphate [RHEA:13429]
  4-CDP-2-C-methyl-D-erythritol 2-phosphate = 2-C-methyl-D-erythritol 2,4-cyclic diphosphate + CMP [RHEA:23864]
  Cofactors: a divalent metal cation
  Evidence for the pathway: by sequence model
Step 4 of 6: Bifunctional enzyme IspD/IspF, gene ispDF (WS1940), UniProt Q7MQW9, EC 2.7.7.60, 4.6.1.12
  2-C-methyl-D-erythritol 4-phosphate + CTP + H(+) = 4-CDP-2-C-methyl-D-erythritol + diphosphate [RHEA:13429]
  4-CDP-2-C-methyl-D-erythritol 2-phosphate = 2-C-methyl-D-erythritol 2,4-cyclic diphosphate + CMP [RHEA:23864]
  Cofactors: a divalent metal cation
  Evidence for the pathway: by sequence model
Step 5 of 6: 4-hydroxy-3-methylbut-2-en-1-yl diphosphate synthase (flavodoxin), gene ispG (WS1302), UniProt Q7M8Z2, EC 1.17.7.3
  (2E)-4-hydroxy-3-methylbut-2-enyl diphosphate + oxidized [flavodoxin] + H2O + 2 H(+) = 2-C-methyl-D-erythritol 2,4-cyclic diphosphate + reduced [flavodoxin] [RHEA:43604]
  Cofactors: [4Fe-4S] cluster
  Evidence for the pathway: by sequence model
Step 6 of 6: 4-hydroxy-3-methylbut-2-enyl diphosphate reductase, gene ispH (WS1310), UniProt Q7M8Y6, EC 1.17.7.4
  isopentenyl diphosphate + 2 oxidized [2Fe-2S]-[ferredoxin] + H2O = (2E)-4-hydroxy-3-methylbut-2-enyl diphosphate + 2 reduced [2Fe-2S]-[ferredoxin] + 2 H(+) [RHEA:24488]
  dimethylallyl diphosphate + 2 oxidized [2Fe-2S]-[ferredoxin] + H2O = (2E)-4-hydroxy-3-methylbut-2-enyl diphosphate + 2 reduced [2Fe-2S]-[ferredoxin] + 2 H(+) [RHEA:24825]
  Cofactors: [4Fe-4S] cluster
  Evidence for the pathway: by sequence model

Pathway: isopentenyl diphosphate biosynthesis via DXP pathway (isoprenoid biosynthesis) in Wolinella succinogenes (strain ATCC 29543 / DSM 1740 / CCUG 13145 / JCM 31913 / LMG 7466 / NCTC 11488 / FDC 602W) (Vibrio succinogenes).
